Enzyme class EC 1.20.99.-: Oxidoreductases > Acting on phosphorus or arsenic in donors > With other acceptors

Members:

- EC 1.20.99.1: arsenate reductase (donor). arsenite + A + H2O = arsenate + AH2 + H(+)
